TNFalpha (part 1 of 2)

Organism: Homo sapiens
Source: NetPath (Pathway Commons 12)

Steps (the source gives no order; links and order are inferred where one step's product is used by another), 531 in all:

1. Transport
Moves between compartments (not named in the source): NFKB1
Evidence (PubMed): 10469655, 10671572, 18753141
Followed by: step 2

2. Phosphorylation
Equation: NFKB1 -> NFKB1 {phosphorylated} [Nucleus]

3. Transport
Moves between compartments (not named in the source): RELA
Evidence (PubMed): 17158457, 15592525, 15526279, 15483224, 20039412, 9452482, 15334063, 15252041, 14600157, 15823455
Followed by: step 4, step 5, step 6, step 7, step 8

4. Phosphorylation
Equation: RELA -> RELA {phosphorylated} [Nucleus]

5. Phosphorylation
Equation: RELA -> RELA {O-phospho-L-serine at 311} [Nucleus]
Enzyme or catalyst: PRKCZ
Evidence (PubMed): 12881425, 19751727

6. Phosphorylation
Equation: RELA -> RELA {O-phospho-L-serine at 536} [Nucleus]

7. Phosphorylation
Equation: RELA -> RELA {O-phospho-L-serine at 529} [Nucleus]
Enzyme or catalyst: CSNK2A1
Evidence (PubMed): 10938077

8. Phosphorylation
Equation: RELA -> RELA {O-phospho-L-serine at 276} [Nucleus]
Enzyme or catalyst: RPS6KA5
Evidence (PubMed): 12628924

9. Transport
Moves between compartments (not named in the source): HMGB1
Evidence (PubMed): 17114460
Followed by: step 10

10. Phosphorylation
Equation: HMGB1 -> HMGB1 {phosphorylated} [cytoplasm]

11. Binding
Participants: HSP90AB1, MAP3K7
Evidence (PubMed): 14743216

12. Transport
Moves between compartments (not named in the source): PRKCA
Evidence (PubMed): 20333651

13. Transport
Moves between compartments (not named in the source): EED
Evidence (PubMed): 20080539

14. Transport
Moves between compartments (not named in the source): EED
Evidence (PubMed): 20080539

15. Binding
Participants: TNFRSF1A, GNB2L1 (RACK1):SMPD3:EED [plasma membrane]
Where:
  GNB2L1 (RACK1):SMPD3:EED = complex of GNB2L1 (RACK1), SMPD3, EED
Evidence (PubMed): 20080539

16. Binding
Participants: MAPK14, TAB1
Evidence (PubMed): 17126905

17. Binding
Participants: COPS5, TRAF2
Evidence (PubMed): 16936264

18. Binding
Participants: GLB1, TNFRSF1A
Evidence (PubMed): 16982613

19. Binding
Participants: MAP3K7, TAB1:TAB2 [cytoplasm]
Where:
  TAB1:TAB2 = complex of TAB1, TAB2
Evidence (PubMed): 17172402

20. Binding
Participants: NFKBIB, NFKBIA
Evidence (PubMed): 14743216

21. Binding
Participants: NFKBIA, IKBKB
Evidence (PubMed): 14743216

22. Binding
Participants: IKBKG, TRAPPC9
Evidence (PubMed): 17184772

23. Binding
Participants: PTK2, TRAF2
Evidence (PubMed): 12748169, 17197095

24. Binding
Participants: TNFRSF1B, SYK
Evidence (PubMed): 15240695

25. Transport
Moves between compartments (not named in the source): TXNIP
Evidence (PubMed): 21636804

26. Transport
Moves between compartments (not named in the source): TNFRSF1A
Evidence (PubMed): 21741934

27. Transport
Moves between compartments (not named in the source): BID
Evidence (PubMed): 16120359

28. Binding
Participants: TRAF2:TRADD:IKBKB:RIPK1 [plasma membrane], TNFRSF1A
Where:
  TRAF2:TRADD:IKBKB:RIPK1 = complex of TRAF2, TRADD, IKBKB, RIPK1
Evidence (PubMed): 21119000

29. Binding
Participants: SKP1, NFKBIE
Evidence (PubMed): 14743216

30. Binding
Participants: TXNIP, TXN
Evidence (PubMed): 21636804

31. Binding
Participants: CUL1, NFKBIE
Evidence (PubMed): 14743216

32. Binding
Participants: IRAK1BP1, HSPA1A:HSPA8 [cytoplasm]
Where:
  HSPA1A:HSPA8 = complex of HSPA1A, HSPA8
Evidence (PubMed): 17233114

33. Binding
Participants: HSPB1, NFKBIA
Evidence (PubMed): 12897149

34. Binding
Participants: TNFRSF8, TRAF2
Evidence (PubMed): 10860854

35. Binding
Participants: PSMD6, TRAF6
Evidence (PubMed): 14743216

36. Binding
Participants: RPS6KB1, TRAF4
Evidence (PubMed): 12801526

37. Binding
Participants: TNFRSF1A, BAG4
Evidence (PubMed): 12748303, 10634209, 9915703

38. Binding
Participants: APAF1, CASP9
Evidence (PubMed): 10376594

39. Binding
Participants: BIRC2:BIRC3, DIABLO
Where:
  BIRC2:BIRC3 = complex of BIRC2, BIRC3
Evidence (PubMed): 18485876

40. Binding
Participants: BCL3, NFKB1
Evidence (PubMed): 10469655

41. Binding
Participants: IKBKB, CHUK
Evidence (PubMed): 9346241, 14743216

42. Binding
Participants: NFKBIB, NFKB2
Evidence (PubMed): 14743216

43. Binding
Participants: NFKBIB, SKP1
Evidence (PubMed): 14743216

44. Binding
Participants: NFKBIB, REL
Evidence (PubMed): 14743216

45. Binding
Participants: NFKBIB, POLR2L
Evidence (PubMed): 14743216

46. Binding
Participants: NFKBIB, POLR2H
Evidence (PubMed): 14743216

47. Binding
Participants: POLR1B, NFKBIB
Evidence (PubMed): 14743216

48. Binding
Participants: TRAF2, TNFRSF1B
Evidence (PubMed): 7544915, 14743216

49. Binding
Participants: TNFRSF1B, STAT1
Evidence (PubMed): 10848577

50. Binding
Participants: TNFRSF1B, FANCD2
Evidence (PubMed): 14743216

51. Transport
Moves between compartments (not named in the source): HSPA5
Evidence (PubMed): 17241871

52. Binding
Participants: TNFRSF1A, TRADD:TRAF2:BIRC2:RIPK1 [cytoplasm]
Where:
  TRADD:TRAF2:BIRC2:RIPK1 = complex of TRADD, TRAF2, BIRC2, RIPK1
Evidence (PubMed): 12887920

53. Binding
Participants: RIPK3, RIPK1:FADD:CASP8
Where:
  RIPK1:FADD:CASP8 = complex of RIPK1, FADD, CASP8
Evidence (PubMed): 19524512

54. Binding
Participants: MAP3K1, MAP4K2
Evidence (PubMed): 11784851, 9712898

55. Binding
Participants: TNFRSF1A, NSMAF
Evidence (PubMed): 8808629

56. Binding
Participants: POLR1A, NFKBIB
Evidence (PubMed): 14743216

57. Binding
Participants: NFKBIB, PDCD2
Evidence (PubMed): 14743216

58. Binding
Participants: NFKBIB, NFKB1
Evidence (PubMed): 14743216

59. Binding
Participants: MTIF2, NFKBIB
Evidence (PubMed): 14743216

60. Binding
Participants: NFKBIB, MCC
Evidence (PubMed): 14743216

61. Binding
Participants: NFKBIB, LRPPRC
Evidence (PubMed): 14743216

62. Binding
Participants: NFKBIB, KPNA2
Evidence (PubMed): 14743216

63. Binding
Participants: NFKBIB, IQGAP2
Evidence (PubMed): 14743216

64. Binding
Participants: PTK2, TNFRSF1A
Evidence (PubMed): 12748169

65. Binding
Participants: TNFRSF1A, FANCD2
Evidence (PubMed): 14743216

66. Binding
Participants: BTRC:TNFRSF1A:RASA3:PSMD2:TBK1:TNFRSF1B [extracellular region], TNF
Where:
  BTRC:TNFRSF1A:RASA3:PSMD2:TBK1:TNFRSF1B = complex of BTRC, TNFRSF1A, RASA3, PSMD2, TBK1, TNFRSF1B, TRADD, TRAF2, FBXW11
Evidence (PubMed): 15485837

67. Binding
Participants: GRB2:SOS1:SOS2, TNFRSF1A
Where:
  GRB2:SOS1:SOS2 = complex of GRB2, SOS1, SOS2
Evidence (PubMed): 19289468, 10359574

68. Binding
Participants: TNFRSF1A, OTUD7B
Evidence (PubMed): 18178551

69. Binding
Participants: RIPK1, TRADD
Evidence (PubMed): 8612133

70. Transport
Moves between compartments (not named in the source): BAX
Evidence (PubMed): 16120359

71. Binding
Participants: TRAF1, TNFAIP3
Evidence (PubMed): 8692885

72. Binding
Participants: MAP3K1, TRAF2
Evidence (PubMed): 10346818

73. Binding
Participants: BIRC2, TRAF2
Evidence (PubMed): 8943045

74. Binding
Participants: TNFRSF1A, MADD
Evidence (PubMed): 9115275

75. Binding
Participants: MAP3K5, TRAF2
Evidence (PubMed): 10688666

76. Binding
Participants: RFK, MAP3K5
Evidence (PubMed): 9564042

77. Binding
Participants: TRADD, TRAF1
Evidence (PubMed): 8565075

78. Binding
Participants: IKBKG, NFKBIB
Evidence (PubMed): 14743216

79. Binding
Participants: NFKBIB, CUL1
Evidence (PubMed): 14743216

80. Binding
Participants: NFKBIB, CHUK
Evidence (PubMed): 9252186, 14743216

81. Binding
Participants: TRAF2, TAB2
Evidence (PubMed): 14633987

82. Binding
Participants: TAB2, TAB3
Evidence (PubMed): 14633987

83. Binding
Participants: MAP3K7, TAB2
Evidence (PubMed): 14633987

84. Binding
Participants: TAB1, TAB2
Evidence (PubMed): 14670075, 14743216

85. Binding
Participants: TRAF2, TAB1
Evidence (PubMed): 14743216

86. Binding
Participants: TAB1, MAP3K7
Evidence (PubMed): 14743216

87. Binding
Participants: TRIB3, RELA
Evidence (PubMed): 12736262

88. Binding
Participants: TRAF6:TAB3 [cytoplasm], NR2C2
Where:
  TRAF6:TAB3 = complex of TRAF6, TAB3
Evidence (PubMed): 14633987

89. Binding
Participants: TAB2:TRAF2:TAB3 [cytoplasm], MAP3K7
Where:
  TAB2:TRAF2:TAB3 = complex of TAB2, TRAF2, TAB3
Evidence (PubMed): 14633987

90. Transport
Moves between compartments (not named in the source): RELB
Evidence (PubMed): 12709443

91. Binding
Participants: BTRC:FBXW11:CUL1:SKP1, NFKBIA
Where:
  BTRC:FBXW11:CUL1:SKP1 = complex of BTRC, FBXW11, CUL1, SKP1
Evidence (PubMed): 10066435, 11490016

92. Binding
Participants: NFKBIA, CHUK
Evidence (PubMed): 14743216

93. Binding
Participants: TRAF2, CFLAR
Evidence (PubMed): 9208847

94. Binding
Participants: CFLAR, TRAF1
Evidence (PubMed): 9208847

95. Binding
Participants: CFLAR, NFKB1
Evidence (PubMed): 13679070

96. Binding
Participants: FADD, CFLAR
Evidence (PubMed): 9208847

97. Binding
Participants: MAP3K11, TRAF2
Evidence (PubMed): 19918265, 19586614

98. Binding
Participants: ERBB3, ERBB2
Evidence (PubMed): 19760502

99. Binding
Participants: NKIRAS2, NFKBIA
Evidence (PubMed): 10657303

100. Binding
Participants: NKIRAS1, NFKBIA
Evidence (PubMed): 10657303

101. Binding
Participants: NFKB2, NFKBIA
Evidence (PubMed): 14743216

102. Binding
Participants: NFKB1:RELA [cytoplasm], NFKBIA
Where:
  NFKB1:RELA = complex of NFKB1, RELA
Evidence (PubMed): 9426183, 9738011, 11571291

103. Binding
Participants: COMMD1, NFKBIA
Evidence (PubMed): 14685242

104. Binding
Participants: PPP6C, NFKBIE
Evidence (PubMed): 14743216

105. Binding
Participants: CDC37, CHUK
Evidence (PubMed): 14743216

106. Binding
Participants: NFKBIE, BTRC
Evidence (PubMed): 14743216

107. Binding
Participants: NFKBIA, MCM7
Evidence (PubMed): 14743216

108. Binding
Participants: MCM5, NFKBIA
Evidence (PubMed): 14743216

109. Binding
Participants: RASAL2, NFKBIB
Evidence (PubMed): 14743216

110. Binding
Participants: TRAF1, IKBKG:IKBKB:CHUK [cytoplasm]
Where:
  IKBKG:IKBKB:CHUK = complex of IKBKG, IKBKB, CHUK
Evidence (PubMed): 12709429

111. Binding
Participants: SRC, IKBKB
Evidence (PubMed): 12707358

112. Binding
Participants: NFKBIB, IKBKB
Evidence (PubMed): 14743216

113. Binding
Participants: NFKB2, IKBKB
Evidence (PubMed): 14743216

114. Binding
Participants: NFKB2, CHUK
Evidence (PubMed): 14743216

115. Binding
Participants: IKBKB, DBC1 (BRINP1)
Evidence (PubMed): 14743216

116. Binding
Participants: CDC37, IKBKB
Evidence (PubMed): 11864612, 14743216

117. Binding
Participants: IKBKG, IKBKB
Evidence (PubMed): 14743216

118. Binding
Participants: NFKB2 [Nucleus], NFKBIE
Evidence (PubMed): 9315679, 14743216

119. Binding
Participants: NFKB1, NFKBIE
Evidence (PubMed): 9315679, 14743216

120. Binding
Participants: POLR1C, NFKBIB
Evidence (PubMed): 14743216

121. Binding
Participants: REL, NFKBIE
Evidence (PubMed): 9315679, 9135156, 14743216

122. Binding
Participants: RELA, NFKBIB
Evidence (PubMed): 8816457, 12672800, 14743216

123. Transport
Equation: NFKB2 -> NFKB2 [Nucleus]
Evidence (PubMed): 10469655, 10671572, 18753141

124. Transport
Moves between compartments (not named in the source): AKT1
Evidence (PubMed): 20333651

125. Binding
Participants: RELA:NFKB1 [Nucleus], NFKBIB
Where:
  RELA:NFKB1 = complex of RELA, NFKB1
Evidence (PubMed): 11571291

126. Binding
Participants: CRADD, RIPK1
Evidence (PubMed): 8985253

127. Binding
Participants: POLR1D, NFKBIB
Evidence (PubMed): 14743216

128. Binding
Participants: SOS1:SOS2, TNFRSF1A
Where:
  SOS1:SOS2 = complex of SOS1, SOS2
Evidence (PubMed): 19289468

129. Binding
Participants: MAP3K3, RIPK1
Evidence (PubMed): 14585994

130. Binding
Participants: BTRC, NFKBIB
Evidence (PubMed): 10514424, 14743216

131. Binding
Participants: FBXW11, NFKBIA
Evidence (PubMed): 10066435

132. Binding
Participants: NFKBIA, CUL1
Evidence (PubMed): 14743216

133. Binding
Participants: BTRC, NFKBIA
Evidence (PubMed): 10066435, 9859996, 15143182

134. Binding
Participants: G3BP2, RELA:NFKBIA [cytoplasm]
Where:
  RELA:NFKBIA = complex of RELA, NFKBIA
Evidence (PubMed): 10969074

135. Binding
Participants: G3BP2, NFKBIA
Evidence (PubMed): 10969074

136. Binding
Participants: NCF1, MAPK3
Evidence (PubMed): 19801500

137. Binding
Participants: NCF1, PRKCD
Evidence (PubMed): 19801500

138. Binding
Participants: ZBTB17, MAPK8
Evidence (PubMed): 19815509

139. Binding
Participants: CFLAR, CASP3
Evidence (PubMed): 9208847

140. Binding
Participants: PTK2, RIPK1
Evidence (PubMed): 12748169, 17197095

141. Binding
Participants: ITCH, RIPK1
Evidence (PubMed): 19131965

142. Binding
Participants: TNFAIP3, RIPK1
Evidence (PubMed): 19131965

143. Binding
Participants: RNF11, RIPK1
Evidence (PubMed): 19131965

144. Binding
Participants: TAX1BP1, RNF11
Evidence (PubMed): 19131965

145. Binding
Participants: IKBKG, BIRC2
Evidence (PubMed): 12867425

146. Binding
Participants: RNF11, TNFAIP3
Evidence (PubMed): 19131965

147. Binding
Participants: TNFRSF1A, IKBKG:TRAF2:IKBKB:RIPK1:TRADD:PRKCE [cytoplasm]
Where:
  IKBKG:TRAF2:IKBKB:RIPK1:TRADD:PRKCE = complex of IKBKG, TRAF2, IKBKB, RIPK1, TRADD, PRKCE, CHUK, PRKCD
Evidence (PubMed): 19150425

148. Binding
Participants: IKBKG, RIPK1
Evidence (PubMed): 10755617

149. Binding
Participants: FADD, RIPK1
Evidence (PubMed): 19373245

150. Binding
Participants: RIPK1, CASP8
Evidence (PubMed): 19373245

151. Binding
Participants: TRADD:TRAF1:RIPK1:CFLAR:CASP10:TRAF2 [cytoplasm], CASP8
Where:
  TRADD:TRAF1:RIPK1:CFLAR:CASP10:TRAF2 = complex of TRADD, TRAF1, RIPK1, CFLAR, CASP10, TRAF2, BIRC2, FADD
Evidence (PubMed): 12887920

152. Binding
Participants: SRC, CHUK
Evidence (PubMed): 12707358

153. Binding
Participants: BAX, BID
Evidence (PubMed): 17520191

154. Binding
Participants: IKBKG, CHUK
Evidence (PubMed): 14743216

155. Binding
Participants: TNFAIP3, TNIP2
Evidence (PubMed): 11390377

156. Binding
Participants: RELA, TNIP2
Evidence (PubMed): 14743216

157. Binding
Participants: TNIP2, REL
Evidence (PubMed): 14743216

158. Binding
Participants: TNFRSF1A, IKBKB:CHUK
Where:
  IKBKB:CHUK = complex of IKBKB, CHUK
Evidence (PubMed): 21724995

159. Binding
Participants: TNFRSF1A, RIPK1:BIRC2
Where:
  RIPK1:BIRC2 = complex of RIPK1, BIRC2
Evidence (PubMed): 20547836

160. Binding
Participants: RELA, RNF25
Evidence (PubMed): 12748188

161. Binding
Participants: SYK, TRAIP
Evidence (PubMed): 19151749

162. Binding
Participants: BCL2L1, ROMO1
Evidence (PubMed): 20203691

163. Binding
Participants: CHUK:IKBKB:IKBKG [cytoplasm], CRYAB
Where:
  CHUK:IKBKB:IKBKG = complex of CHUK, IKBKB, IKBKG
Evidence (PubMed): 21640763

164. Binding
Participants: TRAF2, MAP3K7
Evidence (PubMed): 20038579, 12547194

165. Binding
Participants: RXRA, PIK3R1
Evidence (PubMed): 20541701

166. Binding
Participants: TNFAIP3, MAP3K5
Evidence (PubMed): 20448643

167. Binding
Participants: TNFAIP3, FADD:CASP8 [cytoplasm]
Where:
  FADD:CASP8 = complex of FADD, CASP8
Evidence (PubMed): 20448643

168. Binding
Participants: NFKBIB, PRC1
Evidence (PubMed): 14743216

169. Binding
Participants: TAB1:TAB3 [cytoplasm], MAP3K7
Where:
  TAB1:TAB3 = complex of TAB1, TAB3
Evidence (PubMed): 14670075

170. Binding
Participants: TRAF2:TNFAIP3:RIPK1 [cytoplasm], TNFRSF1A
Where:
  TRAF2:TNFAIP3:RIPK1 = complex of TRAF2, TNFAIP3, RIPK1
Evidence (PubMed): 20448643

171. Binding
Participants: TRAF3, ALPL
Evidence (PubMed): 15208311

172. Binding
Participants: EED, GNB2L1 (RACK1):SMPD3 [cytoplasm]
Where:
  GNB2L1 (RACK1):SMPD3 = complex of GNB2L1 (RACK1), SMPD3
Evidence (PubMed): 20080539

173. Binding
Participants: EED, SMPD3
Evidence (PubMed): 20080539

174. Binding
Participants: TNFRSF1A, IKBKG
Evidence (PubMed): 10755617

175. Binding
Participants: TNFRSF1A, IKBKB
Evidence (PubMed): 10755617

176. Binding
Participants: TNFRSF1A, CHUK
Evidence (PubMed): 10755617

177. Binding
Participants: TNFRSF1A, RIPK1
Evidence (PubMed): 10755617, 21741934

178. Binding
Participants: TRAF2, TRPC4AP
Evidence (PubMed): 16876162

179. Binding
Participants: YWHAQ, NFKBIA
Evidence (PubMed): 16931600

180. Binding
Participants: YWHAQ, RELA
Evidence (PubMed): 16931600

181. Binding
Participants: TRIM32, XIAP
Evidence (PubMed): 21628460

182. Binding
Participants: MAP3K5, RB1
Evidence (PubMed): 21738216

183. Binding
Participants: TRADD, TNFRSF1A
Evidence (PubMed): 10634209, 8565075, 8791485, 8943045, 7758105

184. Binding
Participants: IKBKG, MAP3K7
Evidence (PubMed): 20038579

185. Binding
Participants: TNFRSF1A, CAV1:TRAF2 [cytoplasm]
Where:
  CAV1:TRAF2 = complex of CAV1, TRAF2
Evidence (PubMed): 11112773

186. Binding
Participants: TNFRSF1A, HSP90AA1:RIPK1 [cytoplasm]
Where:
  HSP90AA1:RIPK1 = complex of HSP90AA1, RIPK1
Evidence (PubMed): 10744744

187. Binding
Participants: NUPR1, NFKBIB
Evidence (PubMed): 16981138

188. Binding
Participants: TNFRSF1A:FADD, TRADD
Where:
  TNFRSF1A:FADD = complex of TNFRSF1A, FADD
Evidence (PubMed): 21760970

189. Binding
Participants: TAX1BP1, CHUK
Evidence (PubMed): 21765415

190. Binding
Participants: DPF2, RELB
Evidence (PubMed): 14743216

191. Binding
Participants: NFKB2:NFKB1, RELB
Location: Nucleus
Where:
  NFKB2:NFKB1 = complex of NFKB2, NFKB1
Evidence (PubMed): 12709443

192. Binding
Participants: CHUK:IKBKB [cytoplasm], CRYAB
Where:
  CHUK:IKBKB = complex of CHUK, IKBKB
Evidence (PubMed): 21640763

193. Binding
Participants: TRAF2, TIFA
Evidence (PubMed): 11798190

194. Binding
Participants: TAB2, TAB3
Evidence (PubMed): 15327770

195. Binding
Participants: TAB2, RIPK1
Evidence (PubMed): 15327770

196. Transport
Moves between compartments (not named in the source): TRAF4
Evidence (PubMed): 12801526

197. Binding
Participants: TNFRSF1A, TRAF2
Evidence (PubMed): 20333651, 21741934

198. Binding
Participants: FADD, TNFRSF1A
Evidence (PubMed): 21741934

199. Binding
Participants: UBE2I, MAP3K1
Evidence (PubMed): 9563508

200. Binding
Participants: AKT1, RELA:EP300 [Nucleus]
Where:
  RELA:EP300 = complex of RELA, EP300
Evidence (PubMed): 20333651

201. Binding
Participants: IKBKE, KTN1
Evidence (PubMed): 14743216

202. Binding
Participants: MAP4K2, TRAF2
Evidence (PubMed): 9712898

203. Binding
Participants: IKBKE, CDC37
Evidence (PubMed): 14743216

204. Binding
Participants: MAP3K14, TRAF6
Evidence (PubMed): 9275204

205. Binding
Participants: TRAF5, MAP3K14
Evidence (PubMed): 9275204

206. Binding
Participants: TRAF3, MAP3K14
Evidence (PubMed): 15084608

207. Binding
Participants: TRAF2, MAP3K14
Evidence (PubMed): 9020361, 9275204, 9334169

208. Binding
Participants: MAP3K14, RPS13
Evidence (PubMed): 14743216

209. Binding
Participants: RPS11, MAP3K14
Evidence (PubMed): 14743216

210. Binding
Participants: TNFRSF1A, GRB2
Evidence (PubMed): 19289468

211. Binding
Participants: RFK, TNFRSF1A
Evidence (PubMed): 19641494

212. Binding
Participants: RFK, CYBA
Evidence (PubMed): 19641494

213. Binding
Participants: GLUL, RIPK3
Evidence (PubMed): 19498109

214. Binding
Participants: RIPK3, PYGL
Evidence (PubMed): 19498109

215. Binding
Participants: PSMD2, TNFRSF1A
Evidence (PubMed): 9126987

216. Binding
Participants: TNFRSF1A, TRAP1
Evidence (PubMed): 7876093

217. Binding
Participants: HSP90AA1, MAP3K14
Evidence (PubMed): 14743216

218. Binding
Participants: MAP3K14, FBL
Evidence (PubMed): 14743216

219. Binding
Participants: CCNT1, CDK9
Evidence (PubMed): 15528190

220. Transport
Moves between compartments (not named in the source): MAPK9
Evidence (PubMed): 10974006

221. Transport
Moves between compartments (not named in the source): MAPK8
Evidence (PubMed): 15231489

222. Binding
Participants: MAP3K7, TAB3
Evidence (PubMed): 14633987, 19955178

223. Binding
Participants: IKBKB, MAP3K7
Evidence (PubMed): 20038579, 12547194

224. Transport
Moves between compartments (not named in the source): DIABLO
Evidence (PubMed): 20136500

225. Binding
Participants: HSP90AA1, MAP3K7
Evidence (PubMed): 14743216

226. Binding
Participants: FKBP5, MAP3K7
Evidence (PubMed): 14743216

227. Binding
Participants: MAP3K7, TRAF2:IKBKB:CHUK [cytoplasm]
Where:
  TRAF2:IKBKB:CHUK = complex of TRAF2, IKBKB, CHUK
Evidence (PubMed): 12547194

228. Binding
Participants: CDC37, MAP3K7
Evidence (PubMed): 14743216

229. Binding
Participants: PTPN11, CHUK
Evidence (PubMed): 11136824

230. Binding
Participants: TBK1, HSP90AA1
Evidence (PubMed): 14743216

231. Binding
Participants: HSP90AA1, RIPK1
Evidence (PubMed): 10744744

232. Binding
Participants: HSP90AA1, MAP3K3
Evidence (PubMed): 14743216

233. Binding
Participants: HSP90AA1, IKBKB
Evidence (PubMed): 11864612, 14743216

234. Binding
Participants: FKBP5, CHUK
Evidence (PubMed): 14743216

235. Transport
Moves between compartments (not named in the source): REL
Evidence (PubMed): 9452482, 15823455, 14600157, 15334063

236. Binding
Participants: RIPK3, RIPK1
Evidence (PubMed): 10339433

237. Binding
Participants: ZFAND5, TRAF6
Evidence (PubMed): 14754897

238. Binding
Participants: TNFRSF11A, TRAF6
Evidence (PubMed): 10075662

239. Binding
Participants: TNFRSF1A, UBE2I
Evidence (PubMed): 9563508

240. Binding
Participants: CRADD, CASP2
Evidence (PubMed): 8985253

241. Binding
Participants: NALP4 (NLRP4), CHUK
Evidence (PubMed): 12093792

242. Binding
Participants: NSMAF, GNB2L1 (RACK1)
Evidence (PubMed): 12391233

243. Binding
Participants: USP2, NFKB2
Evidence (PubMed): 14743216

244. Binding
Participants: TNIP2, MAP3K8
Evidence (PubMed): 14743216

245. Binding
Participants: NFKB1, MAP3K8
Evidence (PubMed): 9950430, 14743216

246. Binding
Participants: RELA, MAP3K8
Evidence (PubMed): 9950430, 14743216

247. Binding
Participants: REL, MAP3K8
Evidence (PubMed): 9950430, 14743216

248. Binding
Participants: NFKB2, MAP3K8
Evidence (PubMed): 14743216

249. Binding
Participants: IKBKG, NFKBIA
Evidence (PubMed): 14743216

250. Binding
Participants: IKBKAP (ELP1), NFKBIA
Evidence (PubMed): 14743216

251. Binding
Participants: NFKBIA, SKP1
Evidence (PubMed): 14743216

252. Binding
Participants: NFKBIA, REL
Evidence (PubMed): 14743216

253. Binding
Participants: PSMD12, TRAF6
Evidence (PubMed): 14743216

254. Binding
Participants: NFKBIZ, NFKB1
Evidence (PubMed): 11356851

255. Binding
Participants: RELA, RPS6KA5
Evidence (PubMed): 12628924

256. Binding
Participants: MAP2K5, MAP3K3
Evidence (PubMed): 14743216

257. Binding
Participants: MARK2, MAP3K3
Evidence (PubMed): 14743216

258. Binding
Participants: DCAF7, MAP3K1
Evidence (PubMed): 14743216

259. Binding
Participants: MAP3K1, RIPK1
Evidence (PubMed): 11369754

260. Binding
Participants: TRADD:TRAF2:FADD:CASP8:RIPK1 [Mitochondria], ROMO1
Where:
  TRADD:TRAF2:FADD:CASP8:RIPK1 = complex of TRADD, TRAF2, FADD, CASP8, RIPK1
Evidence (PubMed): 20203691

261. Binding
Participants: MAP3K1, RPL4
Evidence (PubMed): 14743216

262. Binding
Participants: MAP3K1, RPL30
Evidence (PubMed): 14743216

263. Binding
Participants: TBK1, CDC37
Evidence (PubMed): 14743216

264. Binding
Participants: NFKB2, RPS13
Evidence (PubMed): 14743216

265. Binding
Participants: MAP3K1, HSP90AB1
Evidence (PubMed): 14743216

266. Binding
Participants: MAP3K1, HSP90AA1
Evidence (PubMed): 14743216

267. Binding
Participants: MAP3K1, FKBP5
Evidence (PubMed): 14743216

268. Binding
Participants: MAP3K1, CDC37
Evidence (PubMed): 14743216

269. Binding
Participants: TRAF2, TANK
Evidence (PubMed): 14743216

270. Binding
Participants: TBK1, TANK
Evidence (PubMed): 10581243, 14743216

271. Binding
Participants: TRAF3, TANK
Evidence (PubMed): 14743216

272. Binding
Participants: IKBKE, HSP90AB1
Evidence (PubMed): 14743216

273. Binding
Participants: IKBKE, HSP90AA1
Evidence (PubMed): 14743216

274. Binding
Participants: MAP3K3, YWHAG
Evidence (PubMed): 14743216

275. Binding
Participants: IKBKG, TXLNA
Evidence (PubMed): 14743216

276. Binding
Participants: GTF2I, NFKB2
Evidence (PubMed): 14743216

277. Binding
Participants: NFKB2, NFKB1
Evidence (PubMed): 14743216

278. Binding
Participants: IKBKE, FKBP5
Evidence (PubMed): 14743216

279. Binding
Participants: REL, NFKB1
Evidence (PubMed): 14743216

280. Binding
Participants: TRAF2, PEG3
Evidence (PubMed): 9500555

281. Binding
Participants: RELB, NFKB1
Evidence (PubMed): 14743216

282. Binding
Participants: RELB, KPNA2
Evidence (PubMed): 14743216

283. Binding
Participants: NFKB1, CHUK
Evidence (PubMed): 14743216

284. Binding
Participants: TNFRSF1B, TNF
Evidence (PubMed): 7664431, 2158863

285. Binding
Participants: MAP3K14, CHUK
Evidence (PubMed): 9244310, 14743216

286. Binding
Participants: MAP3K14, CDC37
Evidence (PubMed): 14743216

287. Binding
Participants: TRAF2, PKN1
Evidence (PubMed): 14741690

288. Binding
Participants: TRAF6, TAB2
Evidence (PubMed): 10882101

289. Binding
Participants: RELB, SMARCC2
Evidence (PubMed): 14743216

290. Binding
Participants: RELB, SMARCE1
Evidence (PubMed): 14743216

291. Binding
Participants: IKBKG, TBK1
Evidence (PubMed): 14743216

292. Binding
Participants: HDAC6, RELB
Evidence (PubMed): 14743216

293. Binding
Participants: MAP3K14, NFKB2
Evidence (PubMed): 14743216

294. Binding
Participants: MAP3K14, IKBKB
Evidence (PubMed): 14743216

295. Binding
Participants: FADD:RIPK1:TRAF2:CASP8:TRADD [Mitochondria], TNFRSF1A
Where:
  FADD:RIPK1:TRAF2:CASP8:TRADD = complex of FADD, RIPK1, TRAF2, CASP8, TRADD
Evidence (PubMed): 21741934

296. Binding
Participants: CASP8, TNFRSF1A
Evidence (PubMed): 21741934

297. Binding
Participants: TNFRSF1A, TNF
Evidence (PubMed): 10634209, 14743216

298. Binding
Participants: HSP90AA1:CDC37, IKBKG:IKBKB:CHUK
Location: cytoplasm
Where:
  HSP90AA1:CDC37 = complex of HSP90AA1, CDC37
Evidence (PubMed): 11864612

299. Binding
Participants: HSP90AA1, CHUK
Evidence (PubMed): 11864612, 14743216

300. Binding
Participants: NFKBIB, POLR1E
Evidence (PubMed): 14743216

301. Binding
Participants: RELB, RELA
Evidence (PubMed): 14743216

302. Binding
Participants: RELA, NFKBIE
Evidence (PubMed): 9315679, 9632795, 14743216

303. Binding
Participants: RELB, SMARCB1
Evidence (PubMed): 14743216

304. Binding
Participants: RELB, BCL7A
Evidence (PubMed): 14743216

305. Binding
Participants: BTRC, SKP1
Evidence (PubMed): 10066435

306. Binding
Participants: TRAF2, TAB3
Evidence (PubMed): 14633987, 19150425

307. Binding
Participants: CREBBP, RELA
Evidence (PubMed): 12881425, 15334063

308. Binding
Participants: CREBBP, CHUK
Evidence (PubMed): 12789342

309. Binding
Participants: ZFAND5, TNFAIP3
Evidence (PubMed): 14754897

310. Binding
Participants: ZFAND5, RIPK1
Evidence (PubMed): 14754897

311. Binding
Participants: ZFAND5, IKBKG
Evidence (PubMed): 14754897

312. Binding
Participants: TBK1, HSP90AB1
Evidence (PubMed): 14743216

313. Binding
Participants: MAP3K3, HSP90AB1
Evidence (PubMed): 14743216

314. Binding
Participants: IKBKG, HSP90AB1
Evidence (PubMed): 14743216

315. Binding
Participants: HSP90AB1, IKBKB
Evidence (PubMed): 14743216

316. Binding
Participants: HSP90AB1, CHUK
Evidence (PubMed): 14743216

317. Binding
Participants: SRC, NFKBIA
Evidence (PubMed): 9792645

318. Binding
Participants: RELA:NFKBIA [cytoplasm], COMMD1
Evidence (PubMed): 14685242

319. Binding
Participants: RELA, NFKBIA
Evidence (PubMed): 9573251, 14685242, 14743216

320. Binding
Participants: CHUK, CREBBP
Evidence (PubMed): 12789342

321. Binding
Participants: REL, NFKB2
Evidence (PubMed): 8152812, 14743216

322. Binding
Participants: NFKB2 [Nucleus], NFKBIA
Evidence (PubMed): 14743216

323. Binding
Participants: TNIP2, NFKB2
Evidence (PubMed): 14743216

324. Binding
Participants: NFKB1, TNIP2
Evidence (PubMed): 15169888, 14743216

325. Binding
Participants: IKBKG, TNFAIP3
Evidence (PubMed): 10755617

326. Binding
Participants: MAP3K3, YWHAZ
Evidence (PubMed): 14743216

327. Binding
Participants: YWHAQ, MAP3K3
Evidence (PubMed): 14743216

328. Binding
Participants: YWHAH, MAP3K3
Evidence (PubMed): 14743216

329. Binding
Participants: MAP3K3, YWHAE
Evidence (PubMed): 14743216

330. Binding
Participants: IRAK1BP1, RELA
Evidence (PubMed): 15485901

331. Binding
Participants: SUMO1, NFKBIA
Evidence (PubMed): 9734360

332. Binding
Participants: MAP3K3, YWHAB
Evidence (PubMed): 14743216

333. Binding
Participants: PFDN2, MAP3K3
Evidence (PubMed): 14743216

334. Binding
Participants: MAP3K3, CDC37
Evidence (PubMed): 14743216

335. Binding
Participants: GAB1, MAP3K3
Evidence (PubMed): 12065326

336. Binding
Participants: TRADD, CAV1:TRAF2 [cytoplasm]
Evidence (PubMed): 11112773

337. Binding
Participants: NCF1, MAPK1
Evidence (PubMed): 19801500

338. Binding
Participants: KPNA6, RELB [cytoplasm]
Evidence (PubMed): 14743216

339. Binding
Participants: RELA, HDAC2:HDAC1 [Nucleus]
Where:
  HDAC2:HDAC1 = complex of HDAC2, HDAC1
Evidence (PubMed): 11564889

340. Binding
Participants: JUNB, JUN
Where:
  JUNB (as a complex) = complex of JUNB
  JUN (as a complex) = complex of JUN
Evidence (PubMed): 19553068

341. Binding
Participants: UNC5CL, RELA
Evidence (PubMed): 14769797

342. Binding
Participants: IKBKG, COPS3
Evidence (PubMed): 11418127

343. Binding
Participants: NFKB2, RELB
Evidence (PubMed): 12709443

344. Binding
Participants: RELA, PIAS3
Evidence (PubMed): 15140884

345. Binding
Participants: NFKB2, SEC16A
Evidence (PubMed): 14743216

346. Binding
Participants: FBXW7, NFKB2
Evidence (PubMed): 14743216

347. Binding
Participants: SPAG9, NFKB1
Evidence (PubMed): 14743216

348. Binding
Participants: NFKB1, COPB2
Evidence (PubMed): 14743216

349. Binding
Participants: MAP3K3, TRAF7
Evidence (PubMed): 14743216

350. Binding
Participants: RELB [cytoplasm], USP11
Evidence (PubMed): 14743216

351. Binding
Participants: NFKB2, GLG1
Evidence (PubMed): 14743216

352. Binding
Participants: NFKB2, DDX3X
Evidence (PubMed): 14743216

353. Binding
Participants: IQGAP2, RELA
Evidence (PubMed): 14743216

354. Binding
Participants: HSP90AB1, MAP3K14
Evidence (PubMed): 14743216

355. Binding
Participants: IKBKG, MAP3K14
Evidence (PubMed): 14743216

356. Binding
Participants: RPL30, MAP3K14
Evidence (PubMed): 14743216

357. Binding
Participants: MAP3K14, RPL4
Evidence (PubMed): 14743216

358. Binding
Participants: RPL6, MAP3K14
Evidence (PubMed): 14743216

359. Binding
Participants: RPL8, MAP3K14
Evidence (PubMed): 14743216

360. Binding
Participants: TRAF6, PSMC2
Evidence (PubMed): 14743216

361. Binding
Participants: STAT1, FADD
Evidence (PubMed): 10848577

362. Binding
Participants: TRADD, STAT1
Evidence (PubMed): 10848577

363. Binding
Participants: TRAF6, PSMC1
Evidence (PubMed): 14743216

364. Binding
Participants: RELA, FAF1
Evidence (PubMed): 14600157

365. Binding
Participants: PSMB5, TRAF6
Evidence (PubMed): 14743216

366. Binding
Participants: TRAF2, TBK1
Evidence (PubMed): 10990461, 14743216

367. Binding
Participants: KPNA3, NFKB1
Evidence (PubMed): 14743216

368. Binding
Participants: RELA, PML
Evidence (PubMed): 12540841

369. Binding
Participants: TRAF6, KCNQ1
Evidence (PubMed): 14743216

370. Binding
Participants: REL, PAPOLA
Evidence (PubMed): 14743216

371. Binding
Participants: RPL6, NFKB2
Evidence (PubMed): 14743216

372. Binding
Participants: RELA, HDAC1
Evidence (PubMed): 11564889

373. Binding
Participants: MAP3K1, RPS13
Evidence (PubMed): 14743216

374. Binding
Participants: RPL30, NFKB2
Evidence (PubMed): 14743216

375. Binding
Participants: TRAF6, PSMD1
Evidence (PubMed): 14743216

376. Binding
Participants: PSMD13, TRAF6
Evidence (PubMed): 14743216

377. Binding
Participants: NFKB1, NFKB2
Evidence (PubMed): 14743216

378. Binding
Participants: NFKB2 [Nucleus], RELA
Evidence (PubMed): 8152812, 14743216

379. Binding
Participants: ERBB3, PIK3R2:PIK3R1 [plasma membrane]
Where:
  PIK3R2:PIK3R1 = complex of PIK3R2, PIK3R1
Evidence (PubMed): 19760502

380. Binding
Participants: PSMD3, TRAF6
Evidence (PubMed): 14743216

381. Binding
Participants: SMARCA4, RELB [Nucleus]
Evidence (PubMed): 14743216

382. Binding
Participants: IKBKG, NFKB2 [Nucleus]
Evidence (PubMed): 14743216

383. Binding
Participants: SMARCC1, RELB [Nucleus]
Evidence (PubMed): 14743216

384. Binding
Participants: TRAF6, PSMC3
Evidence (PubMed): 14743216

385. Binding
Participants: TRADD, TRAF2
Evidence (PubMed): 8565075, 14743216

386. Binding
Participants: TRAF2, FLNA
Evidence (PubMed): 10617615

387. Binding
Participants: TBK1, TBKBP1
Evidence (PubMed): 14743216

388. Binding
Participants: IKBKG, NFKB1
Evidence (PubMed): 14743216

389. Binding
Participants: AKAP8, RELA
Evidence (PubMed): 14743216

390. Binding
Participants: RELB [cytoplasm], ACTL6A
Evidence (PubMed): 14743216

391. Binding
Participants: RELA, PPP1R13L
Evidence (PubMed): 10336463

392. Binding
Participants: PSMD7, TRAF6
Evidence (PubMed): 14743216

393. Binding
Participants: RELA, NFKB1
Evidence (PubMed): 9450761, 9824778, 14743216

394. Binding
Participants: RELA, REL
Evidence (PubMed): 8152812, 14743216

395. Binding
Participants: TNFRSF1A, SYK
Evidence (PubMed): 15240695

396. Binding
Participants: TRAF2:IKBKB:RIPK1 [plasma membrane], TNFRSF1A
Where:
  TRAF2:IKBKB:RIPK1 = complex of TRAF2, IKBKB, RIPK1
Evidence (PubMed): 21119000

397. Binding
Participants: TNFRSF1B, TNF
Evidence (PubMed): 20045350, 1655744

398. Binding
Participants: TNFRSF1A, TNF
Evidence (PubMed): 20045350, 3034874, 10891884

399. Phosphorylation
Equation: RIPK1 -> RIPK1 {phosphorylated} [cytoplasm]
Enzyme or catalyst: RIPK3
Evidence (PubMed): 19524513, 11734559

400. Phosphorylation
Equation: ERBB2 -> ERBB2 {O4'-phospho-L-tyrosine at 1222} [plasma membrane]

401. Phosphorylation
Equation: MAPK9 -> MAPK9 {phosphorylated}
Enzyme or catalyst: MAP2K4
Evidence (PubMed): 9889102

402. Phosphorylation
Equation: MAP2K1 -> MAP2K1 {phosphorylated} [cytoplasm]
Enzyme or catalyst: MAP3K8
Evidence (PubMed): 15199157

403. Phosphorylation
Equation: MAPK8 -> MAPK8 {O4'-phospho-L-tyrosine at 185, O-phospho-L-threonine at 183} [cytoplasm]

404. Phosphorylation
Equation: SYK -> SYK {phosphorylated} [cytoplasm]

405. Phosphorylation
Equation: MAPK3 -> MAPK3 {phosphorylated} [cytoplasm]

406. Phosphorylation
Equation: TRAF2 -> TRAF2 {O-phospho-L-serine at 55} [cytoplasm]
Enzyme or catalyst: PRKCZ
Evidence (PubMed): 19336568

407. Phosphorylation
Equation: RIPK1 -> RIPK1 {phosphorylated} [cytoplasm]
Enzyme or catalyst: RIPK1
Evidence (PubMed): 18408713, 15175328

408. Ubiquitination
Equation: MAP3K5 -> MAP3K5 {ubiquitinated lysine}

409. Phosphorylation
Equation: NFKBIA -> NFKBIA {O-phospho-L-serine at 32, O-phospho-L-serine at 36} [cytoplasm]
Enzyme or catalyst: CHUK
Evidence (PubMed): 9244310, 9252186

410. Proteolytic cleavage
Equation: BID -> BID

411. Phosphorylation
Equation: CHUK -> CHUK {O-phospho-L-threonine at 23} [cytoplasm]
Enzyme or catalyst: AKT2
Evidence (PubMed): 12048203

412. Proteolytic cleavage
Equation: IRS1 -> IRS1 [cytoplasm]

413. Phosphorylation
Equation: RELA -> RELA {O-phospho-L-serine at 536} [cytoplasm]
Enzyme or catalyst: CHUK
Evidence (PubMed): 12842894

414. Phosphorylation
Equation: IKBKB -> IKBKB {phosphorylated} [cytoplasm]
Enzyme or catalyst: MAP3K3
Evidence (PubMed): 11429546, 14636585

415. Phosphorylation
Equation: PTK2 -> PTK2 {O4'-phospho-L-tyrosine at 429, O4'-phospho-L-tyrosine at 598, O4'-phospho-L-tyrosine at 947}

416. Phosphorylation
Equation: TAX1BP1 -> TAX1BP1 {O-phospho-L-serine at 593, O-phospho-L-serine at 666}
Enzyme or catalyst: CHUK
Evidence (PubMed): 21765415

417. Phosphorylation
Equation: ARHGEF1 -> ARHGEF1 {phosphorylated}
Enzyme or catalyst: PRKCA
Evidence (PubMed): 21473788

418. Protein cleavage
Equation: RIPK1 -> RIPK1 {D at 324} [cytoplasm]
Enzyme or catalyst: CASP8
Evidence (PubMed): 11002422

419. Proteolytic cleavage
Equation: BID -> BID
Enzyme or catalyst: CASP8
Evidence (PubMed): 15452110

420. Ubiquitination
Equation: NFKBIA -> NFKBIA {ubiquitinated lysine} [cytoplasm]
Enzyme or catalyst: UBE2D2
Evidence (PubMed): 10329681

421. Phosphorylation
Equation: TRAF2 -> TRAF2 {O-phospho-L-threonine at 117}
Enzyme or catalyst: PRKCE
Evidence (PubMed): 19150425

422. Phosphorylation
Equation: RIPK1 -> RIPK1 {phosphorylated}

423. Phosphorylation
Equation: NCF1 -> NCF1 {O-phospho-L-serine at 345} [cytoplasm]

424. Ubiquitination
Equation: RIPK1 -> RIPK1 {ubiquitinated lysine} [cytoplasm]

425. Phosphorylation
Equation: TAB2 -> TAB2 {phosphorylated} [cytoplasm]

426. Phosphorylation
Equation: MAP3K7 -> MAP3K7 {O-phospho-L-threonine at 187} [cytoplasm]

427. Protein cleavage
Equation: NFKB1 -> NFKB1

428. Ubiquitination
Equation: NFKBIA -> NFKBIA {ubiquitinated lysine} [cytoplasm]
Enzyme or catalyst: HSPB1
Evidence (PubMed): 12897149

429. Phosphorylation
Equation: ERBB2 -> ERBB2 {phosphorylated} [cytoplasm]
Enzyme or catalyst: SRC
Evidence (PubMed): 19760502

430. Phosphorylation
Equation: NFKBIA -> NFKBIA {O-phospho-L-serine at 32, O-phospho-L-serine at 36} [cytoplasm]

431. Ubiquitination
Equation: NFKB1 -> NFKB1 {ubiquitinated lysine} [cytoplasm]
Enzyme or catalyst: UBE2D3
Evidence (PubMed): 10835356

432. Ubiquitination
Equation: NFKBIB -> NFKBIB {ubiquitinated lysine} [cytoplasm]
Enzyme or catalyst: BTRC
Evidence (PubMed): 9689078, 9252186], 8657102, 10514424

433. Protein cleavage
Equation: MAP3K14 -> MAP3K14 [cytoplasm]
Enzyme or catalyst: CASP8
Evidence (PubMed): 12628924, 10753878

434. Phosphorylation
Equation: MAPK9 -> MAPK9 {phosphorylated} [cytoplasm]

435. Phosphorylation
Equation: CHUK -> CHUK {phosphorylated} [cytoplasm]
Enzyme or catalyst: SRC
Evidence (PubMed): 12707358

436. Phosphorylation
Equation: MYL9 -> MYL9 {O-phospho-L-threonine at 19, O-phospho-L-serine at 20}
Enzyme or catalyst: MYLK
Evidence (PubMed): 15526279

437. Phosphorylation
Equation: CHUK -> CHUK {O-phospho-L-threonine at 23} [cytoplasm]
Enzyme or catalyst: AKT1
Evidence (PubMed): 15483224, 10485710, 15538382

438. Phosphorylation
Equation: PAK1 -> PAK1 {O-phospho-L-threonine at 212, O-phospho-L-threonine at 423} [cytoplasm]

439. Phosphorylation
Equation: PRKCA -> PRKCA {O-phospho-L-threonine at 638}
Enzyme or catalyst: PRKCA
Evidence (PubMed): 20615908

440. Phosphorylation
Equation: CDK5 -> CDK5 {O4'-phospho-L-tyrosine at 15}

441. Phosphorylation
Equation: IRS1 -> IRS1 {O-phospho-L-serine at 636, O-phospho-L-serine at 270, O-phospho-L-serine at 307, O-phospho-L-serine at 1101} [cytoplasm]
Enzyme or catalyst: RPS6KB1
Evidence (PubMed): 18952604

442. Phosphorylation
Equation: PRKCQ -> PRKCQ {phosphorylated}

443. Phosphorylation
Equation: CREBBP -> CREBBP {O-phospho-L-serine at 132}

444. Phosphorylation
Equation: MTOR -> MTOR {phosphorylated} [cytoplasm]

445. Phosphorylation
Equation: RELA -> RELA {O-phospho-L-serine at 536} [cytoplasm]
Enzyme or catalyst: IKBKB
Evidence (PubMed): 12842894

446. Phosphorylation
Equation: IKBKB -> IKBKB {phosphorylated} [cytoplasm]
Enzyme or catalyst: IKBKB
Evidence (PubMed): 9520446

447. Phosphorylation
Equation: MAPK1 -> MAPK1 {phosphorylated} [cytoplasm]

448. Phosphorylation
Equation: TNFRSF1A -> TNFRSF1A {O-phospho-L-serine at 381}

449. Ubiquitination
Equation: TRAF2 -> TRAF2 {ubiquitinated lysine} [cytoplasm]
Enzyme or catalyst: BIRC2
Evidence (PubMed): 11907583

450. Phosphorylation
Equation: PRKCD -> PRKCD {phosphorylated} [cytoplasm]

451. Phosphorylation
Equation: ERBB3 -> ERBB3 {O4'-phospho-L-tyrosine at 1289}

452. Phosphorylation
Equation: IKBKB -> IKBKB {O-phospho-L-serine at 181} [cytoplasm]

453. Phosphorylation
Equation: STAT5A -> STAT5A {phosphorylated} [Nucleus]

454. Phosphorylation
Equation: MAP3K11 -> MAP3K11 {O-phospho-L-serine at 281, O-phospho-L-threonine at 277}

455. Ubiquitination
Equation: NFKBIA -> NFKBIA {ubiquitinated lysine} [cytoplasm]
Enzyme or catalyst: UBE2D3
Evidence (PubMed): 10329681

456. Phosphorylation
Equation: JUN -> JUN {O-phospho-L-serine at 73, O-phospho-L-serine at 63} [Nucleus]

457. Phosphorylation
Equation: NFKBIB -> NFKBIB {O-phospho-L-serine at 23, O-phospho-L-serine at 19} [cytoplasm]
Enzyme or catalyst: CHUK
Evidence (PubMed): 9689078, 8657102, 9252186

458. Phosphorylation
Equation: ARHGEF2 -> ARHGEF2 {O-phospho-L-threonine at 679}

459. Phosphorylation
Equation: RELA -> RELA {O-phospho-L-serine at 529}

460. Ubiquitination
Equation: MAP3K7 -> MAP3K7 {ubiquitinated lysine}

461. Ubiquitination
Equation: NFKBIA -> NFKBIA {ubiquitinated lysine} [cytoplasm]
Enzyme or catalyst: FBXW11
Evidence (PubMed): 10644755

462. Phosphorylation
Equation: MYL2 -> MYL2 {phosphorylated}

463. Ubiquitination
Equation: XIAP -> XIAP {ubiquitinated lysine}
Enzyme or catalyst: TRIM32
Evidence (PubMed): 21628460

464. Phosphorylation
Equation: NFKB1 -> NFKB1 {O-phospho-L-serine at 922, O-phospho-L-serine at 924, O-phospho-L-serine at 933} [cytoplasm]
Enzyme or catalyst: BTRC
Evidence (PubMed): 10835356

465. Phosphorylation
Equation: TRAF2 -> TRAF2 {O-phospho-L-serine at 11, O-phospho-L-threonine at 117, O-phospho-L-serine at 55} [cytoplasm]

466. Phosphorylation
Equation: TP53 -> TP53 {O-phospho-L-serine at 15}

467. Phosphorylation
Equation: SMAD2 -> SMAD2 {phosphorylated}

468. Phosphorylation
Equation: CFL1 -> CFL1 {phosphorylated}

469. Phosphorylation
Equation: CHUK -> CHUK {O-phospho-L-serine at 176} [cytoplasm]
Enzyme or catalyst: MAP3K14
Evidence (PubMed): 9520446

470. Phosphorylation
Equation: RIPK1 -> RIPK1 {phosphorylated}
Enzyme or catalyst: RFFL
Evidence (PubMed): 18450452

471. Phosphorylation
Equation: NFKBIA -> NFKBIA {O4'-phospho-L-tyrosine at 42} [cytoplasm]
Enzyme or catalyst: SRC
Evidence (PubMed): 9792645

472. Protein cleavage
Equation: CASP3 -> CASP3 [cytoplasm]

473. Phosphorylation
Equation: NFKBIA -> NFKBIA {phosphorylated} [cytoplasm]

474. Phosphorylation
Equation: CHUK -> CHUK {O-phospho-L-serine at 176} [cytoplasm]
Enzyme or catalyst: MAP3K14
Evidence (PubMed): 9520446

475. Phosphorylation
Equation: EGFR -> EGFR {O-phospho-L-threonine at 1046} [cytoplasm]

476. Phosphorylation
Equation: HIST3H3 (H3-4) -> HIST3H3 (H3-4) {O-phospho-L-serine at 11} [Nucleus]
Enzyme or catalyst: CHUK
Evidence (PubMed): 12789342

477. Phosphorylation
Equation: MAPK8 -> MAPK8 {phosphorylated}
Enzyme or catalyst: MAP2K4
Evidence (PubMed): 9889102

478. Proteolytic cleavage
Equation: TRADD -> TRADD

479. Protein cleavage
Equation: NFKBIB -> NFKBIB [cytoplasm]

480. Phosphorylation
Equation: NFKBIB -> NFKBIB {O-phospho-L-serine at 23, O-phospho-L-serine at 19} [cytoplasm]
Enzyme or catalyst: IKBKB
Evidence (PubMed): 9346485, 15024091

481. Phosphorylation
Equation: MAP3K1 -> MAP3K1 {phosphorylated} [cytoplasm]
Enzyme or catalyst: RIPK1
Evidence (PubMed): 11369754

482. Ubiquitination
Equation: IKBKG -> IKBKG {ubiquitinated lysine} [cytoplasm]
Enzyme or catalyst: BIRC2
Evidence (PubMed): 12867425

483. Phosphorylation
Equation: NFKBIA -> NFKBIA {O-phospho-L-serine at 32, O-phospho-L-serine at 36} [cytoplasm]
Enzyme or catalyst: MAP3K3
Evidence (PubMed): 10085062

484. Ubiquitination
Equation: NFKBIA -> NFKBIA {ubiquitinated lysine} [cytoplasm]
Enzyme or catalyst: BTRC
Evidence (PubMed): 9990852

485. Phosphorylation
Equation: FOXO1 -> FOXO1 {phosphorylated} [Nucleus]

486. Phosphorylation
Equation: CRYAB -> CRYAB {O-phospho-L-serine at 59} [cytoplasm]

487. Phosphorylation
Equation: MAPKAPK2 -> MAPKAPK2 {phosphorylated} [cytoplasm]

488. Phosphorylation
Equation: NFKBIA -> NFKBIA {O-phospho-L-serine at 36} [cytoplasm]
Enzyme or catalyst: TBK1
Evidence (PubMed): 10990461, 10783893

489. Proteolytic cleavage
Equation: RIPK1 -> RIPK1

490. Phosphorylation
Equation: IRS1 -> IRS1 {O-phospho-L-serine at 636, O-phospho-L-serine at 270, O-phospho-L-serine at 307, O-phospho-L-serine at 639}

491. Phosphorylation
Equation: DOK1 -> DOK1 {O-phospho-L-serine at 443, O-phospho-L-serine at 450}
Enzyme or catalyst: IKBKB
Evidence (PubMed): 15574499

492. Phosphorylation
Equation: MAP3K1 -> MAP3K1 {phosphorylated}
Enzyme or catalyst: MAP3K1
Evidence (PubMed): 10346818

493. Phosphorylation
Equation: IRS2 -> IRS2 {phosphorylated}

494. Ubiquitination
Equation: NFKBIA -> NFKBIA {ubiquitinated lysine} [cytoplasm]
Enzyme or catalyst: CDC34
Evidence (PubMed): 10329681

495. Phosphorylation
Equation: MAPK8 -> MAPK8 {phosphorylated}
Enzyme or catalyst: MAP2K7
Evidence (PubMed): 9889102

496. Phosphorylation
Equation: PRKCD -> PRKCD {O-phospho-L-serine at 645, O-phospho-L-threonine at 507}

497. Phosphorylation
Equation: MAPK14 -> MAPK14 {O4'-phospho-L-tyrosine at 182, O-phospho-L-threonine at 180} [Nucleus]

498. Phosphorylation
Equation: NFKB1 -> NFKB1 {O-phospho-L-serine at 928, O-phospho-L-serine at 933} [cytoplasm]
Enzyme or catalyst: CHUK
Evidence (PubMed): 10469655, 12482991

499. Phosphorylation
Equation: PPP1R12A -> PPP1R12A {phosphorylated}

500. Ubiquitination
Equation: RIPK1 -> RIPK1 {ubiquitinated lysine} [cytoplasm]
Enzyme or catalyst: TNFAIP3
Evidence (PubMed): 15258597

501. Proteolytic cleavage
Equation: IKBKB -> IKBKB
Enzyme or catalyst: CASP3
Evidence (PubMed): 11741536

502. Phosphorylation
Equation: MAP3K14 -> MAP3K14 {phosphorylated} [cytoplasm]
Enzyme or catalyst: MAP3K14
Evidence (PubMed): 9520446

503. Phosphorylation
Equation: NFKBIA -> NFKBIA {O-phospho-L-serine at 32, O-phospho-L-serine at 36} [cytoplasm]
Enzyme or catalyst: MAP3K2
Evidence (PubMed): 10085062

504. Protein cleavage
Equation: CASP8 -> CASP8 [cytoplasm]

505. Phosphorylation
Equation: PDK1 -> PDK1 {phosphorylated}

506. Protein cleavage
Equation: BID -> BID

507. Protein cleavage
Equation: TNFRSF1A -> TNFRSF1A {E at 260} [cytoplasm]
Enzyme or catalyst: CASP7
Evidence (PubMed): 11755217

508. Phosphorylation
Equation: TRAF2 -> TRAF2 {O-phospho-L-threonine at 117}
Enzyme or catalyst: PRKCD
Evidence (PubMed): 19150425